HAUS6: innate immunity interactions
Curated in InnateDB. Organism: Homo sapiens.

Complex of 6 interactors (physical association). anti tag coimmunoprecipitation, epithelial cell, embryonic kidney cell line, PMID 21903422
HAUS6 interacts with Stat3 (physical association). pull down, epithelial cell, embryonic kidney cell line, PMID 24013128